NBPF3 (neuroblastoma breakpoint family, member 3)
Signalling relations curated in SPIKE. Organism: Homo sapiens.

- Interacts with: EWSR1 (Y2H) [PMID 16189514, 17145710]; TSEN15 (Y2H) [PMID 16189514, 17145710]